relaxation, smooth muscle
Key event 1040, AOP-Wiki

Level of organisation: Tissue
Component: process relaxation of smooth muscle (GO:0044557), action increased
Upstream events: Increased activity, beta-2 adrenergic receptor
Downstream events: Proliferation/Clonal Expansion, smooth muscle

Part of:
- Beta-2 adrenergic agonist activity leading to mesovarian leiomyomas in the rat and mouse (AOP 164, as key event)